benzoyl-CoA degradation II (anaerobic) (MetaCyc pathway; reactions matched in BKMS-react)

1. cyclohexa-1,5-diene-1-carbonyl-CoA + oxidized ferredoxin + 2 ADP + 2 phosphate = benzoyl-CoA + reduced ferredoxin + 2 ATP + 2 H2O
   enzyme: benzoyl-CoA reductase (EC 1.3.7.8)
   note: BadD,BadE,BadF,BadG   multi-step reaction; natural substrates, multi-step reaction, generic, protein
   ids: KEGG R02451; MetaCyc 1.3.99.15-RXN; BRENDA BR1225
2. 6-hydroxycyclohex-1-ene-1-carbonyl-CoA = cyclohexa-1,5-diene-1-carbonyl-CoA + H2O
   enzyme: cyclohexa-1,5-dienecarbonyl-CoA hydratase (EC 4.2.1.100)
   note: natural substrates
   ids: KEGG R05597; MetaCyc 4.2.1.100-RXN; BRENDA BR29123
3. 6-hydroxycyclohex-1-ene-1-carbonyl-CoA + NAD+ = 6-oxocyclohex-1-ene-1-carbonyl-CoA + NADH + H+
   enzyme: 6-hydroxycyclohex-1-ene-1-carbonyl-CoA dehydrogenase (EC 1.1.1.368)
   note: natural substrates
   ids: KEGG R05581; MetaCyc HADTHAUERA-RXN; BRENDA BR50929
4. 6-oxocyclohex-1-ene-1-carbonyl-CoA + H2O = 2-hydroxy-6-oxocyclohexane-1-carbonyl-CoA
   enzyme: 6-oxocyclohex-1-ene-1-carbonyl-CoA hydratase (EC 3.7.1.21); no enzyme assigned
   note: natural substrates
   ids: MetaCyc RXN-15012; BRENDA BR50995
5. 2-hydroxy-6-oxocyclohexane-1-carbonyl-CoA + H2O = 3-hydroxypimeloyl-CoA
   enzyme: no enzyme assigned; 6-oxocyclohex-1-ene-1-carbonyl-CoA hydratase (EC 3.7.1.21)
   note: second step of two-step reaction (R05594, R10696+R05593)   following after R10696; natural substrates
   ids: KEGG R05593; MetaCyc RXN-15013; BRENDA BR50996
6. 3-hydroxypimeloyl-CoA + NAD+ = 3-oxopimeloyl-CoA + NADH + H+
   enzyme: 3-hydroxypimeloyl-CoA dehydrogenase (EC 1.1.1.259); 3-hydroxyacyl-CoA dehydrogenase (EC 1.1.1.35) [Homo sapiens EHHADH, HSD17B10, HADH; Mus musculus Ehhadh, Hsd17b10, Hadh; Escherichia coli K-12 fadB, fadJ; Arabidopsis thaliana AIM1, MFP2; Bacillus subtilis subsp. subtilis str. 168 fadN]
   note: natural substrates
   ids: KEGG R05305; MetaCyc 1.1.1.259-RXN; BRENDA BR22610
7. 3-Oxopimeloyl-CoA + CoA <=> Glutaryl-CoA + Acetyl-CoA
   enzyme:  (EC 2.3.1); acetyl-CoA C-acyltransferase (EC 2.3.1.16) [Homo sapiens HADHB, SCP2, ACAA1, ACAA2; Mus musculus Hadhb, Scp2, Acaa1a, Acaa1b, Acaa2; Saccharomyces cerevisiae S288C POT1; Escherichia coli K-12 fadA, fadI; Arabidopsis thaliana KAT1, PED1, KAT5; Bacillus subtilis subsp. subtilis str. 168 fadA]
   note: natural substrates
   ids: KEGG R05586; MetaCyc RXN-8032
Gene names in square brackets are Swiss-Prot proteins with that EC number.